Pathway figure: Schematic diagram of the underlying mechanisms of the effect of EGCG on SE-induced leukocyte infiltration
Paper: Epigallocatechin-3-Gallate Attenuates Leukocyte Infiltration in 67-kDa Laminin Receptor-Dependent and -Independent Pathways in the Rat Frontoparietal Cortex following Status Epilepticus. Ji-Eun Kim, et al. Antioxidants (Basel). 2023 Apr;12(4). PMC10136333, F8
Candidate Homo sapiens genes, from OCR of the figure and alias matching: CCL2, CCR2, RPSA, RPSA2, MAPK3, CXCL2, WDR26

Caption: A schematic diagram of the underlying mechanisms of the effect of EGCG on SE-induced leukocyte infiltration. SE led to NF-κB-mediated MCP-1 induction in microglia, which was attenuated by EGCG. Released MCP-1 from microglia recruited blood-derived monocytes and activated MIP-2 upregulation in astrocytes via the CCR2-67LR-ERK1/2 signaling pathway. EGCG and U0126 also attenuated MIP-2 induction in astrocytes by facilitating 67LR-mediated ERK1/2 inactivation, which ameliorated neutrophil/monocyte infiltration.
